Drug: Niacin (USP)
KEGG drug D00049
Also called: Nicotinic acid (JP19/INN); Niacor (TN); Niaspan (TN)

Properties:
  Formula: C6H5NO2
  Exact mass: 123.0320
  Mol weight: 123.11

Efficacy:
  Antihyperlipidemic, Vasodilator, Supplement (nicotinic acid)

Diseases:
  Hyperlipidemia
  Mixed dyslipidemia
  Myocardial infarction
  Coronary artery disease
  Hypertriglyceridemia

Classification:
  Anatomical Therapeutic Chemical (ATC) classification > C CARDIOVASCULAR SYSTEM > C04 PERIPHERAL VASODILATORS > C04A PERIPHERAL VASODILATORS > C04AC Nicotinic acid and derivatives > C04AC01 Nicotinic acid
  Anatomical Therapeutic Chemical (ATC) classification > C CARDIOVASCULAR SYSTEM > C10 LIPID MODIFYING AGENTS > C10A LIPID MODIFYING AGENTS, PLAIN > C10AD Nicotinic acid and derivatives > C10AD02 Nicotinic acid
  USP drug classification > Cardiovascular Agents > Dyslipidemics, Other > Niacin
  Risk category of Japanese OTC drugs > Third-class OTC drugs > Inorganic and organic chemicals > Nicotinic acid
  Drugs listed in the Japanese Pharmacopoeia > Chemicals

Comment:
  Same as: C00253
  ATC code: C04AC01 C10AD02
  Chemical structure group: DG00282
  Product (DG00282): D00049<US>

Cross-references:
  CAS: 59-67-6
  PubChem: 7847117
  ChEBI: 15940
  PDB-CCD: NIO[PDBj]
  LigandBox: D00049
  J-GLOBAL: J2.809F
